MNXR113906: 4-O-(beta-L-arabinofuranosyl-(1->2)-beta-L-arabinofuranosyl-(1->2)-beta-L-arabinofuranosyl)-(2S,4S)-4-hydroxyproline beta-L-arabinofuranosyl-(1->2)-beta-L-arabinofuranose hydrolase

Reaction: beta-L-arabinofuranosyl-(1->2)-beta-L-arabinofuranose + 4-O-(beta-L-arabinofuranosyl)-(2S,4S)-4-hydroxyproline = 4-O-(beta-L-arabinofuranosyl-(1->2)-beta-L-arabinofuranosyl-(1->2)-beta-L-arabinofuranosyl)-(2S,4S)-4-hydroxyproline + H2O
Mass and charge balanced.
Compounds:
- beta-L-arabinofuranosyl-(1->2)-beta-L-arabinofuranose (MNXM114565; chebi:73180), C10H18O9, charge 0, SMILES OC[C@@H]1O[C@H](O[C@@H]2[C@@H](O)[C@H](CO)O[C@@H]2O)[C@H](O)[C@H]1O
- 4-O-(beta-L-arabinofuranosyl)-(2S,4S)-4-hydroxyproline (MNXM114737; chebi:75880), C10H17NO7, charge 0, SMILES O=C([O-])[C@@H]1C[C@H](O[C@H]2O[C@@H](CO)[C@H](O)[C@H]2O)C[NH2+]1
- 4-O-(beta-L-arabinofuranosyl-(1->2)-beta-L-arabinofuranosyl-(1->2)-beta-L-arabinofuranosyl)-(2S,4S)-4-hydroxyproline (MNXM114736; chebi:75879), C20H33NO15, charge 0, SMILES O=C([O-])[C@@H]1C[C@H](O[C@H]2O[C@@H](CO)[C@H](O)[C@H]2O[C@H]2O[C@@H](CO)[C@H](O)[C@H]2O[C@H]2O[C@@H](CO)[C@H](O)[C@H]2O)C[NH2+]1
- H2O (WATER; mnx:WATER), H2O, charge 0, SMILES [H]O[H]
EC numbers: 3.2.1.187 ((Ara-f)3-Hyp beta-L-arabinobiosidase)

The same reaction in each source database:
- KEGG R10579 (4-O-(beta-L-arabinofuranosyl-(1->2)-beta-L-arabinofuranosyl-(1->2)-beta-L-arabinofuranosyl)-(2S,4S)-4-hydroxyproline beta-L-arabinofuranosyl-(1->2)-beta-L-arabinofuranose hydrolase): 4-O-(beta-L-Arabinofuranosyl-(1->2)-beta-L-arabinofuranosyl-(1->2)-beta-L-arabinofuranosyl)-(2S,4S)-4-hydroxyproline + H2O <=> 4-O-(beta-L-Arabinofuranosyl)-(2S,4S)-4-hydroxyproline + beta-L-Arabinofuranosyl-(1->2)-beta-L-arabinofuranose
- MetaCyc RXN-14092 (HypBA2): beta-L-arabinofuranosyl-(1->2)-beta-L-arabinofuranosyl-(1->2)-beta-L-arabinofuranosyl-(2S,4S)-4-hydroxyproline + H2O => beta-L-arabinofuranosyl-(2S,4S)-4-hydroxyproline + beta-L-arabinofuranosyl-(1->2)-beta-L-arabinofuranose
- Rhea 38447: 4-O-(beta-L-arabinofuranosyl-(1->2)-beta-L-arabinofuranosyl-(1->2)-beta-L-arabinofuranosyl)-(2S,4S)-4-hydroxyproline + H2O = 4-O-(beta-L-arabinofuranosyl)-(2S,4S)-4-hydroxyproline + beta-L-arabinofuranosyl-(1->2)-beta-L-arabinofuranose
- ModelSEED rxn40337 (4-O-(beta-L-arabinofuranosyl-(1->2)-beta-L-arabinofuranosyl-(1->2)-beta-L-arabinofuranosyl)-(2S,4S)-4-hydroxyproline beta-L-arabinofuranosyl-(1->2)-beta-L-arabinofuranose hydrolase; HypBA2): H2O + 4-O-(beta-L-Arabinofuranosyl-(1->2)-beta-L-arabinofuranosyl-(1->2)-beta-L-arabinofuranosyl)-(2S,4S)-4-hydroxyproline = beta-L-Arabinofuranosyl-(1->2)-beta-L-arabinofuranose + 4-O-(beta-L-Arabinofuranosyl)-(2S,4S)-4-hydroxyproline
